Regulon: FabT regulon
Species: Streptococcus dysgalactiae subsp. equisimilis GGS_124
Database: RegPrecise 3
Biological process: Fatty acid biosynthesis
Effector: Long-chain acyl-ACP
Regulator family: MarR
Regulator locus tag: SDEG_1823
Regulog: FabT - Streptococcaceae
Regulator type: Transcription factor
Regulation mode: repressor
Size: 13 genes in 3 operons
Method: comparative genomics reconstruction; positions are relative to the first gene's start codon

Regulated operons:
- fabM. Sites: AATTTGACTATCAAATC at -72 (score 5.8); AATTTTGTTATCAAATA at -40 (score 4.6). Genes: fabM (SDEG_1824): enoyl-CoA hydratase.
- fabK-fabD-fabG-fabF-accB-fabZ-accC-accD-accA. Site: AGTTTGATTATCAAATT at -46 (score 6.2). Genes: fabK (SDEG_1820): Enoyl-[acyl-carrier-protein] reductase [FMN] (EC 1.3.1.9); fabD (SDEG_1819): Malonyl CoA-acyl carrier protein transacylase (EC 2.3.1.39); fabG (SDEG_1818): 3-oxoacyl-[acyl-carrier protein] reductase (EC 1.1.1.100); fabF (SDEG_1817): 3-oxoacyl-[acyl-carrier-protein] synthase, KASII (EC 2.3.1.41); accB (SDEG_1816): Biotin carboxyl carrier protein of acetyl-CoA carboxylase (EC 6.4.1.2); fabZ (SDEG_1815): (3R)-hydroxymyristoyl-[acyl carrier protein] dehydratase (EC 4.2.1.-); accC (SDEG_1814): Biotin carboxylase of acetyl-CoA carboxylase (EC 6.3.4.14); accD (SDEG_1813): Acetyl-coenzyme A carboxyl transferase beta chain (EC 6.4.1.2); accA (SDEG_1812): Acetyl-coenzyme A carboxyl transferase alpha chain (EC 6.4.1.2).
- fabT-fabH-acpP. Site: ACTTTGATTGTCAAAGT at -20 (score 6.2). Genes: fabT (SDEG_1823): Fatty acid biosynthesis transcriptional regulator FabT, MarR family; fabH (SDEG_1822): 3-oxoacyl-[acyl-carrier-protein] synthase, KASIII (EC 2.3.1.41); acpP (SDEG_1821): Acyl carrier protein.
